[50S ribosomal protein L16]-arginine 3-hydroxylase
EC 1.14.11.47
Class: Oxidoreductases > Acting on paired donors, with incorporation or reduction of molecular oxygen > With 2-oxoglutarate as one donor, and incorporation of one atom of oxygen into each donor
Systematic name: [50S ribosomal protein L16]-L-Arg81,2-oxoglutarate:oxygen oxidoreductase (3R-hydroxylating)
Also called: ycfD (gene name)

[Reaction]
* [50S ribosomal protein L16]-L-Arg81 + 2-oxoglutarate + O2 = [50S ribosomal protein L16]-(3R)-3-hydroxy-L-Arg81 + succinate + CO2

[Substrates]
* [50S ribosomal protein L16]-L-Arg81; 2-oxoglutarate; O2

[Products]
* [50S ribosomal protein L16]-(3R)-3-hydroxy-L-Arg81; succinate; CO2

[Comment]
* The enzyme, characterized from the bacterium Escherichia coli, hydroxylates an arginine residue on the 50S ribosomal protein L16, and is involved in regulation of bacterial ribosome assembly.

[Orthologs]
* 50S ribosomal protein L16 3-hydroxylase (ycfD, K18850): E. coli roxA

[History]
* EC 1.14.11.47 created 2014

[References]
* Ge W et al. Oxygenase-catalyzed ribosome hydroxylation occurs in prokaryotes and humans. Nat Chem Biol 8:960-2 (2012) PMID:23103944
* van Staalduinen LM et al. Structure and functional analysis of YcfD, a novel 2-oxoglutarate/Fe(2)(+)-dependent oxygenase involved in translational regulation in Escherichia coli. J Mol Biol 426:1898-910 (2014) PMID:24530688
